# nicotinic acetylcholine receptor beta-4
KEGG ortholog K04815
Symbol: CHRNB4

Pathways
* Neuroactive ligand-receptor interaction (map04080)
* Neuroactive ligand signaling (map04082)
* Cholinergic synapse (map04725)
* Chemical carcinogenesis - receptor activation (map05207)

Functional classification
* KEGG Orthology (KO) > Brite Hierarchies > Protein families: signaling and cellular processes > Ion channels
* Ion channels > Ligand-gated channels > Acetylcholine (nicotinic)

Genes in model organisms
* Homo sapiens (human): CHRNB4
* Mus musculus (house mouse): Chrnb4
* Rattus norvegicus (rat): Chrnb4
* Danio rerio (zebrafish): chrnb4

Cross-references
* GO: 0004889 0015464
* TC: 1.A.9.1

References
* Tarroni P et al. Neuronal-type nicotinic receptors in human neuroblastoma and small-cell lung carcinoma cell lines. FEBS Lett 312:66-70 (1992) PMID:1330682
* Pierce DW et al. Carboetomidate inhibits alpha4/beta2 neuronal nicotinic acetylcholine receptors at concentrations affecting animals. Anesth Analg 115:70-2 (2012) doi:10.1213/ANE.0b013e318254273e
